Reaction: NAD+ + S-(+)-2-Hexanol <-> NADH + H+ + 2-Hexanone (SABIO-RK)

Drosophila lebanonensis: alcohol dehydrogenase (EC 1.1.1.1), Adh (P10807). Source: Biochemical properties of alcohol dehydrogenase from Drosophila lebanonensis (PMID 2943270).
  NAD+ + S-(+)-2-Hexanol => H+ + NADH + 2-Hexanone; recombinant; pH 9.5, 23.5 °C; kcat 8 s^-1, concentration(S-(+)-2-Hexanol) 5e-05 to 0.1 M, Km(S-(+)-2-Hexanol) 0.00031 M, concentration(NAD+) 0.0005 M, kcat/Km(S-(+)-2-Hexanol) 2.58e+04 M^-1 s^-1